atpenin B biosynthetic gene cluster (FunBGCs FBGC00579)

Organism: Penicillium oxalicum 114-2
Core enzymes: PKS-NRPS

Genes, in cluster order
- apnIII (PDE_09192; EPS34228.1): DUF3328 protein ApnIII
- apnII (PDE_09193; EPS34229.1): transporter ApnII
- apnC (PDE_09194; EPS34230.1): FAD-dependent monooxygenase ApnC
- apnI (PDE_09195; EPS34231.1): succinate dehydrogenase cytochrome B subunit ApnI
- apnB (PDE_09196; EPS34232.1): methyltransferase ApnB
- apnH (PDE_09197; EPS34233.1): transcription factor ApnH
- apnA (PDE_09198; EPS34234.1): polyketide synthase-nonribosomal peptide synthetase ApnA
- apnG (PDE_09199; EPS34235.1): cytochrome P450 monooxygenase ApnG
- apnF (PDE_09200; EPS34236.1): FAD-dependent monooxygenase ApnF
- apnE (PDE_09201; EPS34237.1): trans-acting enoylreductase ApnE
- apnD (PDE_09202; EPS34238.1): cytochrome P450 monooxygenase ApnD

References: PMID 32365298, doi:10.1021/jacs.0c03438